geraniol
Mesocricetus auratus, Comparative Toxicogenomics Database, MeSH C007836

Interactions in context:
- geraniol inhibits the reaction [9,10-Dimethyl-1,2-benzanthracene results in increased expression of BCL2 protein] (PMID 22729742)
- geraniol inhibits the reaction [9,10-Dimethyl-1,2-benzanthracene results in decreased expression of CASP3 protein] (PMID 22729742)
- geraniol inhibits the reaction [9,10-Dimethyl-1,2-benzanthracene results in decreased expression of CASP9 protein] (PMID 22729742)
- geraniol inhibits the reaction [9,10-Dimethyl-1,2-benzanthracene results in decreased expression of CAT protein] (PMID 21801490)
- geraniol inhibits the reaction [[Coconut Oil co-treated with Cholesterol, Dietary co-treated with Cholic Acid] results in decreased activity of CAT protein] (PMID 25381951)
- geraniol inhibits the reaction [9,10-Dimethyl-1,2-benzanthracene results in increased expression of CCND1 mRNA] (PMID 22729742)
- geraniol inhibits the reaction [[Coconut Oil co-treated with Cholesterol, Dietary co-treated with Cholic Acid] results in increased expression of CRP protein] (PMID 25218494, 26004525)
- geraniol inhibits the reaction [9,10-Dimethyl-1,2-benzanthracene results in increased expression of FOS protein] (PMID 22729742)
- geraniol inhibits the reaction [9,10-Dimethyl-1,2-benzanthracene affects the expression of GSR protein] (PMID 21801490)
- geraniol inhibits the reaction [[Coconut Oil co-treated with Cholesterol, Dietary co-treated with Cholic Acid] results in decreased activity of GSR protein] (PMID 25381951)
- [geraniol co-treated with 25-hydroxycholesterol] inhibits the reaction [Lovastatin results in increased expression of HMGCR mRNA] (PMID 12514264)
- [geraniol co-treated with 25-hydroxycholesterol] inhibits the reaction [Lovastatin results in increased expression of HMGCR protein] (PMID 12514264)
- geraniol inhibits the reaction [[Coconut Oil co-treated with Cholesterol, Dietary co-treated with Cholic Acid] results in increased activity of HMGCR protein] (PMID 25218494)
- geraniol inhibits the reaction [Lovastatin results in increased expression of HMGCR mRNA] (PMID 12514264)
- geraniol inhibits the reaction [Lovastatin results in increased expression of HMGCR protein] (PMID 12514264)
- geraniol inhibits the reaction [[Coconut Oil co-treated with Cholesterol, Dietary co-treated with Cholic Acid] results in decreased activity of LCAT protein] (PMID 25218494)
- geraniol inhibits the reaction [[Coconut Oil co-treated with Cholesterol, Dietary co-treated with Cholic Acid] results in decreased activity of LPL protein] (PMID 25218494)
- geraniol inhibits the reaction [[Coconut Oil co-treated with Cholesterol, Dietary co-treated with Cholic Acid] results in decreased expression of NFE2L2 protein] (PMID 25381951)
- geraniol inhibits the reaction [9,10-Dimethyl-1,2-benzanthracene results in decreased expression of NQO1 protein] (PMID 21801490)
- geraniol inhibits the reaction [9,10-Dimethyl-1,2-benzanthracene results in increased expression of PCNA protein] (PMID 22729742)
- geraniol inhibits the reaction [9,10-Dimethyl-1,2-benzanthracene results in increased expression of PTGS2 protein] (PMID 22729742)
- geraniol inhibits the reaction [9,10-Dimethyl-1,2-benzanthracene results in increased expression of RELA mRNA] (PMID 22729742)
- geraniol inhibits the reaction [9,10-Dimethyl-1,2-benzanthracene results in increased expression of VEGFA protein] (PMID 22729742)

Effects on cell and tissue processes:
- geraniol inhibits the reaction [[Coconut Oil co-treated with Cholesterol, Dietary co-treated with Cholic Acid] results in decreased cell redox homeostasis], in Liver (PMID 26004525)
- geraniol inhibits the reaction [[Coconut Oil co-treated with Cholesterol, Dietary co-treated with Cholic Acid] results in decreased cell redox homeostasis], in Heart (PMID 26004525)
- geraniol inhibits the reaction [[Coconut Oil co-treated with Cholesterol, Dietary co-treated with Cholic Acid] results in decreased cell redox homeostasis], in Aorta (PMID 26004525)
- geraniol inhibits the reaction [[[Coconut Oil co-treated with Cholesterol, Dietary co-treated with Cholic Acid] results in decreased cell redox homeostasis] which results in decreased abundance of alpha-Tocopherol], in Liver (PMID 26004525)
- geraniol inhibits the reaction [[[Coconut Oil co-treated with Cholesterol, Dietary co-treated with Cholic Acid] results in decreased cell redox homeostasis] which results in decreased abundance of alpha-Tocopherol], in Heart (PMID 26004525)
- geraniol inhibits the reaction [[[Coconut Oil co-treated with Cholesterol, Dietary co-treated with Cholic Acid] results in decreased cell redox homeostasis] which results in decreased abundance of alpha-Tocopherol], in Aorta (PMID 26004525)
- geraniol inhibits the reaction [[[Coconut Oil co-treated with Cholesterol, Dietary co-treated with Cholic Acid] results in decreased cell redox homeostasis] which results in decreased abundance of Ascorbic Acid], in Liver (PMID 26004525)
- geraniol inhibits the reaction [[[Coconut Oil co-treated with Cholesterol, Dietary co-treated with Cholic Acid] results in decreased cell redox homeostasis] which results in decreased abundance of Ascorbic Acid], in Heart (PMID 26004525)
- geraniol inhibits the reaction [[[Coconut Oil co-treated with Cholesterol, Dietary co-treated with Cholic Acid] results in decreased cell redox homeostasis] which results in decreased abundance of Ascorbic Acid], in Aorta (PMID 26004525)
- geraniol inhibits the reaction [[[Coconut Oil co-treated with Cholesterol, Dietary co-treated with Cholic Acid] results in decreased cell redox homeostasis] which results in decreased abundance of Glutathione], in Liver (PMID 26004525)
- geraniol inhibits the reaction [[[Coconut Oil co-treated with Cholesterol, Dietary co-treated with Cholic Acid] results in decreased cell redox homeostasis] which results in decreased abundance of Glutathione], in Heart (PMID 26004525)
- geraniol inhibits the reaction [[[Coconut Oil co-treated with Cholesterol, Dietary co-treated with Cholic Acid] results in decreased cell redox homeostasis] which results in decreased abundance of Glutathione], in Aorta (PMID 26004525)
- geraniol inhibits the reaction [[Coconut Oil co-treated with Cholesterol, Dietary co-treated with Cholic Acid] results in decreased cholesterol homeostasis], in Plasma (PMID 25218494, 25381951, 26004525)
- geraniol inhibits the reaction [[Coconut Oil co-treated with Cholesterol, Dietary co-treated with Cholic Acid] results in decreased cholesterol homeostasis], in Liver (PMID 25218494)
- geraniol inhibits the reaction [[Coconut Oil co-treated with Cholesterol, Dietary co-treated with Cholic Acid] results in decreased cholesterol homeostasis], in Heart (PMID 25218494)
- geraniol inhibits the reaction [[Coconut Oil co-treated with Cholesterol, Dietary co-treated with Cholic Acid] results in decreased cholesterol homeostasis], in Aorta (PMID 25218494)
- geraniol inhibits the reaction [[[Coconut Oil co-treated with Cholesterol, Dietary co-treated with Cholic Acid] results in decreased cholesterol homeostasis] which results in decreased abundance of Cholesterol, HDL], in Plasma (PMID 25381951)
- geraniol inhibits the reaction [[[Coconut Oil co-treated with Cholesterol, Dietary co-treated with Cholic Acid] results in decreased cholesterol homeostasis] which results in increased abundance of Cholesterol], in Plasma (PMID 25218494, 26004525)
- geraniol inhibits the reaction [[[Coconut Oil co-treated with Cholesterol, Dietary co-treated with Cholic Acid] results in decreased cholesterol homeostasis] which results in increased abundance of Cholesterol], in Liver (PMID 25218494)
- geraniol inhibits the reaction [[[Coconut Oil co-treated with Cholesterol, Dietary co-treated with Cholic Acid] results in decreased cholesterol homeostasis] which results in increased abundance of Cholesterol], in Heart (PMID 25218494)
- geraniol inhibits the reaction [[[Coconut Oil co-treated with Cholesterol, Dietary co-treated with Cholic Acid] results in decreased cholesterol homeostasis] which results in increased abundance of Cholesterol], in Aorta (PMID 25218494)
- geraniol inhibits the reaction [[[Coconut Oil co-treated with Cholesterol, Dietary co-treated with Cholic Acid] results in decreased cholesterol homeostasis] which results in increased abundance of Cholesterol, LDL], in Plasma (PMID 25381951)
- geraniol inhibits the reaction [9,10-Dimethyl-1,2-benzanthracene results in increased detoxification], in Cheek, Mouth Mucosa (PMID 21801490)
- geraniol inhibits the reaction [9,10-Dimethyl-1,2-benzanthracene results in increased detoxification], in Liver (PMID 21801490)
- geraniol inhibits the reaction [[Coconut Oil co-treated with Cholesterol, Dietary co-treated with Cholic Acid] results in decreased fatty acid homeostasis], in Plasma (PMID 25218494, 26004525)
- geraniol inhibits the reaction [[Coconut Oil co-treated with Cholesterol, Dietary co-treated with Cholic Acid] results in decreased fatty acid homeostasis], in Liver (PMID 25218494)
- geraniol inhibits the reaction [[Coconut Oil co-treated with Cholesterol, Dietary co-treated with Cholic Acid] results in decreased fatty acid homeostasis], in Heart (PMID 25218494)
- geraniol inhibits the reaction [[Coconut Oil co-treated with Cholesterol, Dietary co-treated with Cholic Acid] results in decreased fatty acid homeostasis], in Aorta (PMID 25218494)
- geraniol inhibits the reaction [[[Coconut Oil co-treated with Cholesterol, Dietary co-treated with Cholic Acid] results in decreased fatty acid homeostasis] which results in increased abundance of Fatty Acids, Nonesterified], in Plasma (PMID 25218494, 26004525)
- geraniol inhibits the reaction [[[Coconut Oil co-treated with Cholesterol, Dietary co-treated with Cholic Acid] results in decreased fatty acid homeostasis] which results in increased abundance of Fatty Acids, Nonesterified], in Liver (PMID 25218494)
- geraniol inhibits the reaction [[[Coconut Oil co-treated with Cholesterol, Dietary co-treated with Cholic Acid] results in decreased fatty acid homeostasis] which results in increased abundance of Fatty Acids, Nonesterified], in Heart (PMID 25218494)
- geraniol inhibits the reaction [[[Coconut Oil co-treated with Cholesterol, Dietary co-treated with Cholic Acid] results in decreased fatty acid homeostasis] which results in increased abundance of Fatty Acids, Nonesterified], in Aorta (PMID 25218494)
- geraniol inhibits the reaction [9,10-Dimethyl-1,2-benzanthracene affects glutathione metabolic process], in Plasma (PMID 21801490)
- geraniol inhibits the reaction [9,10-Dimethyl-1,2-benzanthracene affects glutathione metabolic process], in Liver (PMID 21801490)
- geraniol inhibits the reaction [9,10-Dimethyl-1,2-benzanthracene affects glutathione metabolic process], in Cheek, Mouth Mucosa (PMID 21801490)
- geraniol inhibits the reaction [[9,10-Dimethyl-1,2-benzanthracene affects glutathione metabolic process] which results in decreased abundance of Glutathione], in Plasma (PMID 21801490)
- geraniol inhibits the reaction [[9,10-Dimethyl-1,2-benzanthracene affects glutathione metabolic process] which results in decreased abundance of Glutathione], in Liver (PMID 21801490)
- geraniol inhibits the reaction [[9,10-Dimethyl-1,2-benzanthracene affects glutathione metabolic process] which results in decreased abundance of Glutathione Disulfide], in Cheek, Mouth Mucosa (PMID 21801490)
- geraniol inhibits the reaction [[9,10-Dimethyl-1,2-benzanthracene affects glutathione metabolic process] which results in increased abundance of Glutathione], in Cheek, Mouth Mucosa (PMID 21801490)
- geraniol inhibits the reaction [[9,10-Dimethyl-1,2-benzanthracene results in increased negative regulation of transferase activity] which results in decreased glutathione transferase activity], in Liver (PMID 21801490)
- geraniol inhibits the reaction [[9,10-Dimethyl-1,2-benzanthracene results in increased positive regulation of transferase activity] which results in increased glutathione transferase activity], in Cheek, Mouth Mucosa (PMID 21801490)
- geraniol inhibits the reaction [9,10-Dimethyl-1,2-benzanthracene results in decreased lipid oxidation], in Cheek, Mouth Mucosa (PMID 21801490)
- geraniol inhibits the reaction [[9,10-Dimethyl-1,2-benzanthracene results in decreased lipid oxidation] which results in decreased abundance of Lipid Peroxides], in Cheek, Mouth Mucosa (PMID 21801490)
- geraniol inhibits the reaction [[9,10-Dimethyl-1,2-benzanthracene results in decreased lipid oxidation] which results in decreased abundance of Thiobarbituric Acid Reactive Substances], in Cheek, Mouth Mucosa (PMID 21801490)
- geraniol inhibits the reaction [9,10-Dimethyl-1,2-benzanthracene results in increased lipid oxidation], in Plasma (PMID 21801490)
- geraniol inhibits the reaction [[9,10-Dimethyl-1,2-benzanthracene results in increased lipid oxidation] which results in increased abundance of Lipid Peroxides], in Plasma (PMID 21801490)
- geraniol inhibits the reaction [[9,10-Dimethyl-1,2-benzanthracene results in increased lipid oxidation] which results in increased abundance of Thiobarbituric Acid Reactive Substances], in Plasma (PMID 21801490)
- geraniol inhibits the reaction [[Coconut Oil co-treated with Cholesterol, Dietary co-treated with Cholic Acid] results in increased lipid oxidation], in Liver (PMID 25381951, 26004525)
- geraniol inhibits the reaction [[Coconut Oil co-treated with Cholesterol, Dietary co-treated with Cholic Acid] results in increased lipid oxidation], in Heart (PMID 25381951, 26004525)
- geraniol inhibits the reaction [[Coconut Oil co-treated with Cholesterol, Dietary co-treated with Cholic Acid] results in increased lipid oxidation], in Aorta (PMID 25381951, 26004525)
- geraniol inhibits the reaction [[[Coconut Oil co-treated with Cholesterol, Dietary co-treated with Cholic Acid] results in increased lipid oxidation] which results in increased abundance of Lipid Peroxides], in Liver (PMID 25381951)
- geraniol inhibits the reaction [[[Coconut Oil co-treated with Cholesterol, Dietary co-treated with Cholic Acid] results in increased lipid oxidation] which results in increased abundance of Lipid Peroxides], in Heart (PMID 25381951)
- geraniol inhibits the reaction [[[Coconut Oil co-treated with Cholesterol, Dietary co-treated with Cholic Acid] results in increased lipid oxidation] which results in increased abundance of Lipid Peroxides], in Aorta (PMID 25381951)
- geraniol inhibits the reaction [[[Coconut Oil co-treated with Cholesterol, Dietary co-treated with Cholic Acid] results in increased lipid oxidation] which results in increased abundance of Thiobarbituric Acid Reactive Substances], in Liver (PMID 25381951, 26004525)
- geraniol inhibits the reaction [[[Coconut Oil co-treated with Cholesterol, Dietary co-treated with Cholic Acid] results in increased lipid oxidation] which results in increased abundance of Thiobarbituric Acid Reactive Substances], in Heart (PMID 25381951, 26004525)
- geraniol inhibits the reaction [[[Coconut Oil co-treated with Cholesterol, Dietary co-treated with Cholic Acid] results in increased lipid oxidation] which results in increased abundance of Thiobarbituric Acid Reactive Substances], in Aorta (PMID 25381951, 26004525)
- geraniol inhibits the reaction [9,10-Dimethyl-1,2-benzanthracene results in increased negative regulation of glutathione peroxidase activity], in Plasma (PMID 21801490)
- geraniol inhibits the reaction [[Coconut Oil co-treated with Cholesterol, Dietary co-treated with Cholic Acid] results in increased negative regulation of glutathione peroxidase activity], in Liver (PMID 25381951)
- geraniol inhibits the reaction [[Coconut Oil co-treated with Cholesterol, Dietary co-treated with Cholic Acid] results in increased negative regulation of glutathione peroxidase activity], in Heart (PMID 25381951)
- geraniol inhibits the reaction [[Coconut Oil co-treated with Cholesterol, Dietary co-treated with Cholic Acid] results in increased negative regulation of glutathione peroxidase activity], in Aorta (PMID 25381951)
- geraniol inhibits the reaction [[Coconut Oil co-treated with Cholesterol, Dietary co-treated with Cholic Acid] results in increased negative regulation of nitric oxide biosynthetic process], in Plasma (PMID 25381951)
- geraniol inhibits the reaction [9,10-Dimethyl-1,2-benzanthracene results in increased negative regulation of superoxide dismutase activity], in Plasma (PMID 21801490)
- geraniol inhibits the reaction [9,10-Dimethyl-1,2-benzanthracene results in increased negative regulation of superoxide dismutase activity], in Cheek, Mouth Mucosa (PMID 21801490)
- geraniol inhibits the reaction [[Coconut Oil co-treated with Cholesterol, Dietary co-treated with Cholic Acid] results in increased negative regulation of superoxide dismutase activity], in Liver (PMID 25381951)
- geraniol inhibits the reaction [[Coconut Oil co-treated with Cholesterol, Dietary co-treated with Cholic Acid] results in increased negative regulation of superoxide dismutase activity], in Heart (PMID 25381951)
- geraniol inhibits the reaction [[Coconut Oil co-treated with Cholesterol, Dietary co-treated with Cholic Acid] results in increased negative regulation of superoxide dismutase activity], in Aorta (PMID 25381951)
- geraniol inhibits the reaction [9,10-Dimethyl-1,2-benzanthracene results in increased negative regulation of transferase activity], in Liver (PMID 21801490)
- geraniol inhibits the reaction [[Coconut Oil co-treated with Cholesterol, Dietary co-treated with Cholic Acid] results in decreased phospholipid homeostasis], in Plasma (PMID 25218494, 26004525)
- geraniol inhibits the reaction [[Coconut Oil co-treated with Cholesterol, Dietary co-treated with Cholic Acid] results in decreased phospholipid homeostasis], in Liver (PMID 25218494)
- geraniol inhibits the reaction [[Coconut Oil co-treated with Cholesterol, Dietary co-treated with Cholic Acid] results in decreased phospholipid homeostasis], in Heart (PMID 25218494)
- geraniol inhibits the reaction [[Coconut Oil co-treated with Cholesterol, Dietary co-treated with Cholic Acid] results in decreased phospholipid homeostasis], in Aorta (PMID 25218494)
- geraniol inhibits the reaction [[[Coconut Oil co-treated with Cholesterol, Dietary co-treated with Cholic Acid] results in decreased phospholipid homeostasis] which results in increased abundance of Phospholipids], in Plasma (PMID 25218494, 26004525)
- geraniol inhibits the reaction [[[Coconut Oil co-treated with Cholesterol, Dietary co-treated with Cholic Acid] results in decreased phospholipid homeostasis] which results in increased abundance of Phospholipids], in Liver (PMID 25218494)
- geraniol inhibits the reaction [[[Coconut Oil co-treated with Cholesterol, Dietary co-treated with Cholic Acid] results in decreased phospholipid homeostasis] which results in increased abundance of Phospholipids], in Heart (PMID 25218494)
- geraniol inhibits the reaction [[[Coconut Oil co-treated with Cholesterol, Dietary co-treated with Cholic Acid] results in decreased phospholipid homeostasis] which results in increased abundance of Phospholipids], in Aorta (PMID 25218494)
- geraniol inhibits the reaction [[Coconut Oil co-treated with Cholesterol, Dietary co-treated with Cholic Acid] results in increased positive regulation of collagen biosynthetic process], in Liver (PMID 26004525)
- geraniol inhibits the reaction [[Coconut Oil co-treated with Cholesterol, Dietary co-treated with Cholic Acid] results in increased positive regulation of collagen biosynthetic process], in Heart (PMID 26004525)
- geraniol inhibits the reaction [[Coconut Oil co-treated with Cholesterol, Dietary co-treated with Cholic Acid] results in increased positive regulation of collagen biosynthetic process], in Aorta (PMID 26004525)
- geraniol inhibits the reaction [9,10-Dimethyl-1,2-benzanthracene results in increased positive regulation of glutathione peroxidase activity], in Cheek, Mouth Mucosa (PMID 21801490)
- geraniol inhibits the reaction [[Coconut Oil co-treated with Cholesterol, Dietary co-treated with Cholic Acid] results in increased positive regulation of I-kappaB kinase/NF-kappaB signaling], in Liver (PMID 26004525)
- geraniol inhibits the reaction [[Coconut Oil co-treated with Cholesterol, Dietary co-treated with Cholic Acid] results in increased positive regulation of I-kappaB kinase/NF-kappaB signaling], in Heart (PMID 26004525)
- geraniol inhibits the reaction [[Coconut Oil co-treated with Cholesterol, Dietary co-treated with Cholic Acid] results in increased positive regulation of I-kappaB kinase/NF-kappaB signaling], in Aorta (PMID 26004525)
- geraniol inhibits the reaction [[Coconut Oil co-treated with Cholesterol, Dietary co-treated with Cholic Acid] results in increased positive regulation of lipoprotein metabolic process], in Plasma (PMID 25218494)
- geraniol inhibits the reaction [[[Coconut Oil co-treated with Cholesterol, Dietary co-treated with Cholic Acid] results in increased positive regulation of lipoprotein metabolic process] which results in decreased abundance of Cholesterol, HDL], in Plasma (PMID 25218494)
- geraniol inhibits the reaction [[[Coconut Oil co-treated with Cholesterol, Dietary co-treated with Cholic Acid] results in increased positive regulation of lipoprotein metabolic process] which results in increased abundance of Cholesterol, LDL], in Plasma (PMID 25218494)
- geraniol inhibits the reaction [[[Coconut Oil co-treated with Cholesterol, Dietary co-treated with Cholic Acid] results in increased positive regulation of lipoprotein metabolic process] which results in increased abundance of Cholesterol, VLDL], in Plasma (PMID 25218494)
- geraniol inhibits the reaction [[Coconut Oil co-treated with Cholesterol, Dietary co-treated with Cholic Acid] results in increased positive regulation of mast cell chemotaxis], in Aorta (PMID 26004525)
- geraniol inhibits the reaction [[Coconut Oil co-treated with Cholesterol, Dietary co-treated with Cholic Acid] results in increased positive regulation of organ growth], in Liver (PMID 25218494)
- geraniol inhibits the reaction [[Coconut Oil co-treated with Cholesterol, Dietary co-treated with Cholic Acid] results in increased positive regulation of organ growth], in Heart (PMID 25218494)
- geraniol inhibits the reaction [[Coconut Oil co-treated with Cholesterol, Dietary co-treated with Cholic Acid] results in increased positive regulation of organ growth], in Aorta (PMID 25218494)
- geraniol inhibits the reaction [9,10-Dimethyl-1,2-benzanthracene results in increased positive regulation of transferase activity], in Cheek, Mouth Mucosa (PMID 21801490)
- geraniol inhibits the reaction [[Coconut Oil co-treated with Cholesterol, Dietary co-treated with Cholic Acid] results in decreased triglyceride homeostasis], in Plasma (PMID 25218494, 25381951, 26004525)
- geraniol inhibits the reaction [[Coconut Oil co-treated with Cholesterol, Dietary co-treated with Cholic Acid] results in decreased triglyceride homeostasis], in Liver (PMID 25218494)
- geraniol inhibits the reaction [[Coconut Oil co-treated with Cholesterol, Dietary co-treated with Cholic Acid] results in decreased triglyceride homeostasis], in Heart (PMID 25218494)
- geraniol inhibits the reaction [[Coconut Oil co-treated with Cholesterol, Dietary co-treated with Cholic Acid] results in decreased triglyceride homeostasis], in Aorta (PMID 25218494)
- geraniol inhibits the reaction [[[Coconut Oil co-treated with Cholesterol, Dietary co-treated with Cholic Acid] results in decreased triglyceride homeostasis] which results in increased abundance of Triglycerides], in Plasma (PMID 25218494, 25381951, 26004525)
- geraniol inhibits the reaction [[[Coconut Oil co-treated with Cholesterol, Dietary co-treated with Cholic Acid] results in decreased triglyceride homeostasis] which results in increased abundance of Triglycerides], in Liver (PMID 25218494)
- geraniol inhibits the reaction [[[Coconut Oil co-treated with Cholesterol, Dietary co-treated with Cholic Acid] results in decreased triglyceride homeostasis] which results in increased abundance of Triglycerides], in Heart (PMID 25218494)
- geraniol inhibits the reaction [[[Coconut Oil co-treated with Cholesterol, Dietary co-treated with Cholic Acid] results in decreased triglyceride homeostasis] which results in increased abundance of Triglycerides], in Aorta (PMID 25218494)
- geraniol inhibits the reaction [9,10-Dimethyl-1,2-benzanthracene affects vitamin E metabolic process], in Plasma (PMID 21801490)
- geraniol inhibits the reaction [9,10-Dimethyl-1,2-benzanthracene affects vitamin E metabolic process], in Cheek, Mouth Mucosa (PMID 21801490)
- geraniol inhibits the reaction [[9,10-Dimethyl-1,2-benzanthracene affects vitamin E metabolic process] which results in decreased abundance of Vitamin E], in Plasma (PMID 21801490)
- geraniol inhibits the reaction [[9,10-Dimethyl-1,2-benzanthracene affects vitamin E metabolic process] which results in increased abundance of Vitamin E], in Cheek, Mouth Mucosa (PMID 21801490)
